10 reactions in ModelSEED biochemistry, ordered through shared intermediates.

1. rxn18926 | 4-oxalocrotonate carboxy-lyase | H+ + (2Z)-5-oxohex-2-enedioate => CO2 + 2-keto-4-pentenoate | EC 4.1.1.77
2. rxn21189 | protocatechuate 2,3-dioxygenase | O2 + Protocatechuate => H+ + 2-hydroxy-5-carboxymuconate-6-semialdehyde
3. rxn21190 | 5-carboxy-2-hydroxymuconate-6-semialdehyde decarboxylase | H+ + 2-hydroxy-5-carboxymuconate-6-semialdehyde => CO2 + 2-Hydroxymuconic semialdehyde
4. rxn01993 | 2-Hydroxymuconate semialdehyde:NAD+ 6-oxidoreductase | H2O + NAD + 2-Hydroxymuconic semialdehyde => NADH + 2 H+ + 2-Hydroxymuconate | EC 1.2.1.32, 1.2.1.85; dG'0 -8.9 +/- 0.4 kcal/mol (eQuilibrator)
5. rxn24985 | 4-oxalocrotonate tautomerase | (2Z)-5-oxohex-2-enedioate <=> 2-Hydroxymuconate | EC 5.3.2.-; dG'0 3.9 +/- 0.2 kcal/mol (eQuilibrator)
6. rxn45990 | unnamed reaction | O2 + Protocatechuate => H+ + (2Z,4Z)-2-hydroxy-5-carboxymuconate-6-semialdehyde
7. rxn45480 | unnamed reaction | H+ + (2Z,4Z)-2-hydroxy-5-carboxymuconate-6-semialdehyde => CO2 + 2-Hydroxymuconic semialdehyde
8. rxn40789 | unnamed reaction | H2O + NAD + 2-Hydroxymuconic semialdehyde => NADH + 2 H+ + (2Z,4E)-2-hydroxyhexa-2,4-dienedioate | EC 1.2.1.85; dG'0 -8.9 +/- 0.4 kcal/mol (eQuilibrator)
9. rxn23401 | RXN-13120.c | (2Z,4E)-2-hydroxyhexa-2,4-dienedioate <=> (3E)-2-oxohex-3-enedioate | dG'0 -3.9 +/- 0.2 kcal/mol (eQuilibrator)
10. rxn48231 | unnamed reaction | H+ + (3E)-2-oxohex-3-enedioate => CO2 + (2Z)-2-hydroxypenta-2,4-dienoate

These steps belong to the MetaCyc pathway protocatechuate degradation III (para-cleavage pathway).
Classes: Protocatechuate Degradation; Aromatic Compound Degradation; Degradation/Utilization/Assimilation
Contained in: superpathway of aromatic compound degradation via 2-hydroxypentadienoate